orotidine-5'-phosphate decarboxylase
Rhea reaction RHEA:11596 (part 3 of 3)

Enzyme classification: EC 4.1.1.23, orotidine-5'-phosphate decarboxylase
Equation: orotidine 5'-phosphate + H(+) = UMP + CO2
Left side:
- orotidine 5'-phosphate [orotidine 5'-phosphate(3−)]: CHEBI:57538; formula C10H10N2O11P, charge -3; SMILES O=C([O-])c1cc(=O)[nH]c(=O)n1[C@@H]1O[C@H](COP(=O)([O-])[O-])[C@@H](O)[C@H]1O
- H(+) [hydron]: CHEBI:15378; formula H, charge 1; SMILES [H+]
Right side:
- UMP [uridine 5'-monophosphate(2−)]: CHEBI:57865; formula C9H11N2O9P, charge -2; SMILES O=c1ccn([C@@H]2O[C@H](COP(=O)([O-])[O-])[C@@H](O)[C@H]2O)c(=O)[nH]1
- CO2 [carbon dioxide]: CHEBI:16526; formula CO2, charge 0; SMILES O=C=O
Reaction SMILES (left to right): O=C1C=C(C(=O)[O-])N([C@@H]2O[C@H](COP(=O)([O-])[O-])[C@@H](O)[C@H]2O)C(=O)N1.[H+]>>O=C1C=CN([C@@H]2O[C@H](COP(=O)([O-])[O-])[C@@H](O)[C@H]2O)C(=O)N1.O=C=O
Status: approved, chemically balanced.
Gene Ontology function: GO:0004590 orotidine-5'-phosphate decarboxylase activity
Cross-references: M-CSA M0050; EcoCyc OROTPDECARB-RXN; MetaCyc OROTPDECARB-RXN; Reactome R-HSA-73564.6; KEGG R00965

- Pseudomonas paraeruginosa (strain DSM 24068 / PA7) (Pseudomonas aeruginosa (strain PA7)): pyrF, Orotidine 5'-phosphate decarboxylase (A6V3L5; by sequence model)
- Pseudomonas putida (strain ATCC 47054 / DSM 6125 / CFBP 8728 / NCIMB 11950 / KT2440): pyrF, Orotidine 5'-phosphate decarboxylase (Q88LW2; by sequence model)
- Pseudomonas putida (strain ATCC 700007 / DSM 6899 / JCM 31910 / BCRC 17059 / LMG 24140 / F1): pyrF, Orotidine 5'-phosphate decarboxylase (A5W7B0; by sequence model)
- Pseudomonas putida (strain GB-1): pyrF, Orotidine 5'-phosphate decarboxylase (B0KUJ6; by sequence model)
- Pseudomonas putida (strain W619): pyrF, Orotidine 5'-phosphate decarboxylase (B1J5Q0; by sequence model)
- Pseudomonas savastanoi pv. phaseolicola (strain 1448A / Race 6) (Pseudomonas syringae pv. phaseolicola (strain 1448A / Race 6)): pyrF, Orotidine 5'-phosphate decarboxylase (Q48KP5; by sequence model)
- Pseudomonas syringae pv. syringae (strain B728a): pyrF, Orotidine 5'-phosphate decarboxylase (Q4ZVD9; by sequence model)
- Pseudomonas syringae pv. tomato (strain ATCC BAA-871 / DC3000): pyrF, Orotidine 5'-phosphate decarboxylase (Q884R0; by sequence model)
- Psychrobacter arcticus (strain DSM 17307 / VKM B-2377 / 273-4): pyrF, Orotidine 5'-phosphate decarboxylase (Q4FRL9; by sequence model)
- Psychrobacter cryohalolentis (strain ATCC BAA-1226 / DSM 17306 / VKM B-2378 / K5): pyrF, Orotidine 5'-phosphate decarboxylase (Q1QA56; by sequence model)
- Psychromonas ingrahamii (strain DSM 17664 / CCUG 51855 / 37): pyrF, Orotidine 5'-phosphate decarboxylase (A1SYZ6; by sequence model)
- Pyrococcus abyssi (strain GE5 / Orsay): pyrF, Orotidine 5'-phosphate decarboxylase (Q9UZ35; by sequence model)
- Pyrococcus furiosus (strain ATCC 43587 / DSM 3638 / JCM 8422 / Vc1): pyrF, Orotidine 5'-phosphate decarboxylase (Q8U1U1; by sequence model)
- Pyrococcus horikoshii (strain ATCC 700860 / DSM 12428 / JCM 9974 / NBRC 100139 / OT-3): pyrF, Orotidine 5'-phosphate decarboxylase (O58462)
- Ralstonia nicotianae (strain ATCC BAA-1114 / GMI1000) (Ralstonia solanacearum): pyrF, Orotidine 5'-phosphate decarboxylase (P58642)
- Ralstonia pickettii (strain 12J): pyrF, Orotidine 5'-phosphate decarboxylase (B2UCD6; by sequence model)
- Rhizobium etli (strain ATCC 51251 / DSM 11541 / JCM 21823 / NBRC 15573 / CFN 42): pyrF, Orotidine 5'-phosphate decarboxylase (Q2KDF0; by sequence model)
- Rhizobium etli (strain CIAT 652): pyrF, Orotidine 5'-phosphate decarboxylase (B3PYJ5; by sequence model)
- Rhizobium johnstonii (strain DSM 114642 / LMG 32736 / 3841) (Rhizobium leguminosarum bv. viciae): pyrF, Orotidine 5'-phosphate decarboxylase (Q1MMI1; by sequence model)
- Rhizobium leguminosarum bv. trifolii (strain WSM2304): pyrF, Orotidine 5'-phosphate decarboxylase (B5ZYG6; by sequence model)
- Rhizobium meliloti (strain 1021) (Ensifer meliloti) (Sinorhizobium meliloti): pyrF, Orotidine 5'-phosphate decarboxylase (Q92SN8; by sequence model)
- Rhizobium rhizogenes (strain K84 / ATCC BAA-868) (Agrobacterium radiobacter): pyrF, Orotidine 5'-phosphate decarboxylase (B9J7M8; by sequence model)
- Rhizomucor pusillus: PYR4, Orotidine 5'-phosphate decarboxylase (Q9Y720; by sequence model)
- Rhizopus niveus: PYR4, Orotidine 5'-phosphate decarboxylase (P43230; by sequence model)
- Rhizopus oryzae (Mucormycosis agent) (Rhizopus arrhizus var. delemar): pyrG, Orotidine 5'-phosphate decarboxylase (Q71HN5; by sequence model)
- Rhodopirellula baltica (strain DSM 10527 / NCIMB 13988 / SH1): pyrF, Orotidine 5'-phosphate decarboxylase (Q7UIA4; by sequence model)
- Rhodopseudomonas palustris (strain ATCC BAA-98 / CGA009): pyrF, Orotidine 5'-phosphate decarboxylase (Q6NCY0; by sequence model)
- Rhodopseudomonas palustris (strain BisA53): pyrF, Orotidine 5'-phosphate decarboxylase (Q07UT0; by sequence model)
- Rhodopseudomonas palustris (strain BisB18): pyrF, Orotidine 5'-phosphate decarboxylase (Q21CH8; by sequence model)
- Rhodopseudomonas palustris (strain BisB5): pyrF, Orotidine 5'-phosphate decarboxylase (Q13E64; by sequence model)
- Rhodopseudomonas palustris (strain HaA2): pyrF, Orotidine 5'-phosphate decarboxylase (Q2J316; by sequence model)
- Rhodopseudomonas palustris (strain TIE-1): pyrF, Orotidine 5'-phosphate decarboxylase (B3Q976; by sequence model)
- Rhodospirillum rubrum (strain ATCC 11170 / ATH 1.1.1 / DSM 467 / LMG 4362 / NCIMB 8255 / S1): pyrF, Orotidine 5'-phosphate decarboxylase (Q2RNS7; by sequence model)
- Roseiflexus castenholzii (strain DSM 13941 / HLO8): pyrF, Orotidine 5'-phosphate decarboxylase (A7NS27; by sequence model)
- Roseiflexus sp. (strain RS-1): pyrF, Orotidine 5'-phosphate decarboxylase (A5UPS3; by sequence model)
- Ruegeria pomeroyi (strain ATCC 700808 / DSM 15171 / DSS-3) (Silicibacter pomeroyi): pyrF, Orotidine 5'-phosphate decarboxylase (Q5LND3; by sequence model)
- Saccharolobus solfataricus (strain ATCC 35092 / DSM 1617 / JCM 11322 / P2) (Sulfolobus solfataricus): pyrF, Orotidine 5'-phosphate decarboxylase (Q9UX10; by sequence model)
- Saccharomyces cerevisiae (strain ATCC 204508 / S288c) (Baker's yeast): URA3, Orotidine 5'-phosphate decarboxylase (P03962; by sequence model)
- Saccharomycopsis fibuligera (Yeast): URA3, Orotidine 5'-phosphate decarboxylase (Q9UVZ5; by sequence model)
- Saccharophagus degradans (strain 2-40 / ATCC 43961 / DSM 17024): pyrF, Orotidine 5'-phosphate decarboxylase (Q21IS8; by sequence model)
- Salinispora arenicola (strain CNS-205): pyrF, Orotidine 5'-phosphate decarboxylase (A8LY20; by sequence model)
- Salinispora tropica (strain ATCC BAA-916 / DSM 44818 / JCM 13857 / NBRC 105044 / CNB-440): pyrF, Orotidine 5'-phosphate decarboxylase (A4X621; by sequence model)
- Salmonella agona (strain SL483): pyrF, Orotidine 5'-phosphate decarboxylase (B5F565; by sequence model)
- Salmonella choleraesuis (strain SC-B67): pyrF, Orotidine 5'-phosphate decarboxylase (Q57NV3; by sequence model)
- Salmonella enteritidis PT4 (strain P125109): pyrF, Orotidine 5'-phosphate decarboxylase (B5R486; by sequence model)
- Salmonella gallinarum (strain 287/91 / NCTC 13346): pyrF, Orotidine 5'-phosphate decarboxylase (B5R6P3; by sequence model)
- Salmonella newport (strain SL254): pyrF, Orotidine 5'-phosphate decarboxylase (B4T6V0; by sequence model)
- Salmonella paratyphi A (strain AKU_12601): pyrF, Orotidine 5'-phosphate decarboxylase (B5BID8; by sequence model)
- Salmonella paratyphi A (strain ATCC 9150 / SARB42): pyrF, Orotidine 5'-phosphate decarboxylase (Q5PD06; by sequence model)
- Salmonella typhi: pyrF, Orotidine 5'-phosphate decarboxylase (P58643; by sequence model)
- Salmonella typhimurium (strain LT2 / SGSC1412 / ATCC 700720): pyrF, Orotidine 5'-phosphate decarboxylase (P07691; by sequence model)
- Scheffersomyces stipitis (strain ATCC 58785 / CBS 6054 / NBRC 10063 / NRRL Y-11545) (Yeast) (Pichia stipitis): URA3, Orotidine 5'-phosphate decarboxylase (P49434; by sequence model)
- Schizophyllum commune (Split gill fungus): URA1, Orotidine 5'-phosphate decarboxylase (P14964; by sequence model)
- Schizosaccharomyces pombe (strain 972 / ATCC 24843) (Fission yeast): ura4, Orotidine 5'-phosphate decarboxylase (P14965; by sequence model)
- Shewanella oneidensis (strain ATCC 700550 / JCM 31522 / CIP 106686 / LMG 19005 / NCIMB 14063 / MR-1): pyrF, Orotidine 5'-phosphate decarboxylase (Q8EEI4; by sequence model)
- Shewanella sediminis (strain HAW-EB3): pyrF, Orotidine 5'-phosphate decarboxylase (A8FVN0; by sequence model)
- Shigella boydii serotype 18 (strain CDC 3083-94 / BS512): pyrF, Orotidine 5'-phosphate decarboxylase (B2U0H4; by sequence model)
- Shigella boydii serotype 4 (strain Sb227): pyrF, Orotidine 5'-phosphate decarboxylase (Q31ZX5; by sequence model)
- Shigella dysenteriae serotype 1 (strain Sd197): pyrF, Orotidine 5'-phosphate decarboxylase (Q32GQ2; by sequence model)
- Shigella flexneri: pyrF, Orotidine 5'-phosphate decarboxylase (Q83RM1; by sequence model)
- Shigella flexneri serotype 5b (strain 8401): pyrF, Orotidine 5'-phosphate decarboxylase (Q0T5B6; by sequence model)
- Shigella sonnei (strain Ss046): pyrF, Orotidine 5'-phosphate decarboxylase (Q3Z131; by sequence model)
- Shouchella clausii (strain KSM-K16) (Alkalihalobacillus clausii): pyrF, Orotidine 5'-phosphate decarboxylase (Q5WFJ5; by sequence model)
- Sinorhizobium fredii (strain HH103): pyrF, Orotidine 5'-phosphate decarboxylase (Q9EYV3; by sequence model)
- Sinorhizobium medicae (strain WSM419) (Ensifer medicae): pyrF, Orotidine 5'-phosphate decarboxylase (A6UFC6; by sequence model)
- Sodalis glossinidius (strain morsitans): pyrF, Orotidine 5'-phosphate decarboxylase (Q2NT36; by sequence model)
- Solorina crocea (Orange chocolate chip lichen) (Lichen croceus): PYRG, Orotidine 5'-phosphate decarboxylase (Q9HF68; by sequence model)
- Sordaria macrospora (strain ATCC MYA-333 / DSM 997 / K(L3346) / K-hell): URA3, Orotidine 5'-phosphate decarboxylase (P78748; by sequence model)
- Sphingopyxis alaskensis (strain DSM 13593 / LMG 18877 / RB2256) (Sphingomonas alaskensis): pyrF, Orotidine 5'-phosphate decarboxylase (Q1GU89; by sequence model)
- Staphylococcus aureus (strain COL): pyrF, Orotidine 5'-phosphate decarboxylase (Q5HGM8; by sequence model)
- Staphylococcus aureus (strain MRSA252): pyrF, Orotidine 5'-phosphate decarboxylase (Q6GHN1; by sequence model)
- Staphylococcus aureus (strain MSSA476): pyrF, Orotidine 5'-phosphate decarboxylase (Q6GA09; by sequence model)
- Staphylococcus aureus (strain MW2): pyrF, Orotidine 5'-phosphate decarboxylase (P65596; by sequence model)
- Staphylococcus aureus (strain Mu3 / ATCC 700698): pyrF, Orotidine 5'-phosphate decarboxylase (A7X1F5; by sequence model)
- Staphylococcus aureus (strain Mu50 / ATCC 700699): pyrF, Orotidine 5'-phosphate decarboxylase (P65595; by sequence model)
- Staphylococcus aureus (strain N315): pyrF, Orotidine 5'-phosphate decarboxylase (P99145; by sequence model)
- Staphylococcus aureus (strain NCTC 8325 / PS 47): pyrF, Orotidine 5'-phosphate decarboxylase (Q2FZ71; by sequence model)
- Staphylococcus aureus (strain Newman): pyrF, Orotidine 5'-phosphate decarboxylase (A6QGA5; by sequence model)
- Staphylococcus aureus (strain USA300): pyrF, Orotidine 5'-phosphate decarboxylase (Q2FHN4; by sequence model)
- Staphylococcus aureus (strain bovine RF122 / ET3-1): pyrF, Orotidine 5'-phosphate decarboxylase (Q2YXG4; by sequence model)
- Staphylococcus epidermidis (strain ATCC 12228 / FDA PCI 1200): pyrF, Orotidine 5'-phosphate decarboxylase (Q8CPJ3; by sequence model)
- Staphylococcus epidermidis (strain ATCC 35984 / DSM 28319 / BCRC 17069 / CCUG 31568 / BM 3577 / RP62A): pyrF, Orotidine 5'-phosphate decarboxylase (Q5HPY7; by sequence model)
- Staphylococcus haemolyticus (strain JCSC1435): pyrF, Orotidine 5'-phosphate decarboxylase (Q4L5Q6; by sequence model)
- Staphylococcus saprophyticus subsp. saprophyticus (strain ATCC 15305 / DSM 20229 / NCIMB 8711 / NCTC 7292 / S-41): pyrF, Orotidine 5'-phosphate decarboxylase (Q49WY5; by sequence model)
- Stenotrophomonas maltophilia (strain K279a): pyrF, Orotidine 5'-phosphate decarboxylase (B2FU58; by sequence model)
- Stenotrophomonas maltophilia (strain R551-3): pyrF, Orotidine 5'-phosphate decarboxylase (B4SRN9; by sequence model)
- Streptococcus agalactiae serotype III (strain NEM316): pyrF, Orotidine 5'-phosphate decarboxylase (Q8E5F0; by sequence model)
- Streptococcus agalactiae serotype Ia (strain ATCC 27591 / A909 / CDC SS700): pyrF, Orotidine 5'-phosphate decarboxylase (Q3K145; by sequence model)
- Streptococcus agalactiae serotype V (strain ATCC BAA-611 / 2603 V/R): pyrF, Orotidine 5'-phosphate decarboxylase (Q8DZQ2; by sequence model)
- Streptococcus equi subsp. equi (strain 4047): pyrF, Orotidine 5'-phosphate decarboxylase (C0M7X0; by sequence model)
- Streptococcus equi subsp. zooepidemicus (strain H70): pyrF, Orotidine 5'-phosphate decarboxylase (C0ME50; by sequence model)
- Streptococcus equi subsp. zooepidemicus (strain MGCS10565): pyrF, Orotidine 5'-phosphate decarboxylase (B4U3E1; by sequence model)
- Streptococcus gordonii (strain Challis / ATCC 35105 / BCRC 15272 / CH1 / DL1 / V288): pyrF, Orotidine 5'-phosphate decarboxylase (A8AXM8; by sequence model)
- Streptococcus mutans serotype c (strain ATCC 700610 / UA159): pyrF, Orotidine 5'-phosphate decarboxylase (Q8DTV1; by sequence model)
- Streptococcus pneumoniae (strain 70585): pyrF, Orotidine 5'-phosphate decarboxylase (C1C651; by sequence model)
- Streptococcus pneumoniae (strain ATCC 700669 / Spain 23F-1): pyrF, Orotidine 5'-phosphate decarboxylase (B8ZMZ9; by sequence model)
- Streptococcus pneumoniae (strain ATCC BAA-255 / R6): pyrF, Orotidine 5'-phosphate decarboxylase (Q8DQL6; by sequence model)
- Streptococcus pneumoniae (strain CGSP14): pyrF, Orotidine 5'-phosphate decarboxylase (B2IN86; by sequence model)
- Streptococcus pneumoniae (strain Hungary19A-6): pyrF, Orotidine 5'-phosphate decarboxylase (B1IAM6; by sequence model)
- Streptococcus pneumoniae (strain JJA): pyrF, Orotidine 5'-phosphate decarboxylase (C1CD54; by sequence model)
- Streptococcus pneumoniae (strain P1031): pyrF, Orotidine 5'-phosphate decarboxylase (C1CJF5; by sequence model)
- Streptococcus pneumoniae (strain Taiwan19F-14): pyrF, Orotidine 5'-phosphate decarboxylase (C1CQG7; by sequence model)
- Streptococcus pneumoniae serotype 19F (strain G54): pyrF, Orotidine 5'-phosphate decarboxylase (B5E301; by sequence model)
- Streptococcus pneumoniae serotype 2 (strain D39 / NCTC 7466): pyrF, Orotidine 5'-phosphate decarboxylase (Q04LJ3; by sequence model)
- Streptococcus pneumoniae serotype 4 (strain ATCC BAA-334 / TIGR4): pyrF, Orotidine 5'-phosphate decarboxylase (P0CB75; by sequence model)
- Streptococcus pyogenes serotype M1: pyrF, Orotidine 5'-phosphate decarboxylase (Q9A077; by sequence model)
- Streptococcus pyogenes serotype M12 (strain MGAS2096): pyrF, Orotidine 5'-phosphate decarboxylase (Q1JC81; by sequence model)
- Streptococcus pyogenes serotype M12 (strain MGAS9429): pyrF, Orotidine 5'-phosphate decarboxylase (Q1JM65; by sequence model)
- Streptococcus pyogenes serotype M18 (strain MGAS8232): pyrF, Orotidine 5'-phosphate decarboxylase (Q8P1C0; by sequence model)
- Streptococcus pyogenes serotype M2 (strain MGAS10270): pyrF, Orotidine 5'-phosphate decarboxylase (Q1JHB0; by sequence model)
- Streptococcus pyogenes serotype M28 (strain MGAS6180): pyrF, Orotidine 5'-phosphate decarboxylase (Q48U10; by sequence model)
- Streptococcus pyogenes serotype M3 (strain ATCC BAA-595 / MGAS315): pyrF, Orotidine 5'-phosphate decarboxylase (P0DC80; by sequence model)
- Streptococcus pyogenes serotype M3 (strain SSI-1): pyrF, Orotidine 5'-phosphate decarboxylase (P0DC81; by sequence model)
- Streptococcus pyogenes serotype M4 (strain MGAS10750): pyrF, Orotidine 5'-phosphate decarboxylase (Q1J729; by sequence model)
- Streptococcus pyogenes serotype M49 (strain NZ131): pyrF, Orotidine 5'-phosphate decarboxylase (B5XL15; by sequence model)
- Streptococcus pyogenes serotype M5 (strain Manfredo): pyrF, Orotidine 5'-phosphate decarboxylase (A2RF05; by sequence model)
- Streptococcus pyogenes serotype M6 (strain ATCC BAA-946 / MGAS10394): pyrF, Orotidine 5'-phosphate decarboxylase (Q5XCK8; by sequence model)
- Streptococcus sanguinis (strain SK36): pyrF, Orotidine 5'-phosphate decarboxylase (A3CN89; by sequence model)
- Streptococcus suis (strain 05ZYH33): pyrF, Orotidine 5'-phosphate decarboxylase (A4VV36; by sequence model)
- Streptococcus suis (strain 98HAH33): pyrF, Orotidine 5'-phosphate decarboxylase (A4W1D9; by sequence model)
- Streptococcus thermophilus (strain ATCC BAA-250 / LMG 18311): pyrF, Orotidine 5'-phosphate decarboxylase (Q5M4I0; by sequence model)
- Streptococcus thermophilus (strain ATCC BAA-491 / LMD-9): pyrF, Orotidine 5'-phosphate decarboxylase (Q03KS6; by sequence model)
- Streptococcus thermophilus (strain CNRZ 1066): pyrF, Orotidine 5'-phosphate decarboxylase (Q5LZW9; by sequence model)
- Streptococcus uberis (strain ATCC BAA-854 / 0140J): pyrF, Orotidine 5'-phosphate decarboxylase (B9DUH9; by sequence model)
- Streptomyces coelicolor (strain ATCC BAA-471 / A3(2) / M145): pyrF, Orotidine 5'-phosphate decarboxylase (Q9KXR8)
- Sulfurihydrogenibium sp. (strain YO3AOP1): pyrF, Orotidine 5'-phosphate decarboxylase (B2V790; by sequence model)
- Sulfurimonas denitrificans (strain ATCC 33889 / DSM 1251) (Thiomicrospira denitrificans (strain ATCC 33889 / DSM 1251)): pyrF, Orotidine 5'-phosphate decarboxylase (Q30QK7; by sequence model)
- Sulfurisphaera tokodaii (strain DSM 16993 / JCM 10545 / NBRC 100140 / 7) (Sulfolobus tokodaii): pyrF, Orotidine 5'-phosphate decarboxylase (Q970X0; by sequence model)
- Sulfurovum sp. (strain NBC37-1): pyrF, Orotidine 5'-phosphate decarboxylase (A6Q826; by sequence model)
- Synechococcus elongatus (strain ATCC 33912 / PCC 7942 / FACHB-805) (Anacystis nidulans R2): pyrF, Orotidine 5'-phosphate decarboxylase (Q31K20; by sequence model)
- Synechococcus sp. (strain ATCC 27144 / PCC 6301 / SAUG 1402/1) (Anacystis nidulans): pyrF, Orotidine 5'-phosphate decarboxylase (Q5N1T9; by sequence model)
- Synechococcus sp. (strain CC9311): pyrF, Orotidine 5'-phosphate decarboxylase (Q0I824; by sequence model)
- Synechococcus sp. (strain CC9605): pyrF, Orotidine 5'-phosphate decarboxylase (Q3AHU2; by sequence model)
- Synechococcus sp. (strain CC9902): pyrF, Orotidine 5'-phosphate decarboxylase (Q3AZD9; by sequence model)
- Synechococcus sp. (strain JA-2-3B'a(2-13)) (Cyanobacteria bacterium Yellowstone B-Prime): pyrF, Orotidine 5'-phosphate decarboxylase (Q2JPF1; by sequence model)
- Synechococcus sp. (strain JA-3-3Ab) (Cyanobacteria bacterium Yellowstone A-Prime): pyrF, Orotidine 5'-phosphate decarboxylase (Q2JTW6; by sequence model)
- Synechococcus sp. (strain WH7803): pyrF, Orotidine 5'-phosphate decarboxylase (A5GN53; by sequence model)
- Synechocystis sp. (strain ATCC 27184 / PCC 6803 / Kazusa): pyrF, Orotidine 5'-phosphate decarboxylase (P73761; by sequence model)
- Syntrophomonas wolfei subsp. wolfei (strain DSM 2245B / Goettingen): pyrF, Orotidine 5'-phosphate decarboxylase (Q0AXG7; by sequence model)
- Syntrophotalea carbinolica (strain DSM 2380 / NBRC 103641 / GraBd1) (Pelobacter carbinolicus): pyrF, Orotidine 5'-phosphate decarboxylase (Q3A6R4; by sequence model)
- Syntrophus aciditrophicus (strain SB): pyrF, Orotidine 5'-phosphate decarboxylase (Q2LQ82; by sequence model)
- Teredinibacter turnerae (strain ATCC 39867 / T7901): pyrF, Orotidine 5'-phosphate decarboxylase (C5BSJ7; by sequence model)
- Thermoanaerobacter pseudethanolicus (strain ATCC 33223 / 39E) (Clostridium thermohydrosulfuricum): pyrF, Orotidine 5'-phosphate decarboxylase (B0KA34; by sequence model)
- Thermoanaerobacter sp. (strain X514): pyrF, Orotidine 5'-phosphate decarboxylase (B0K2E7; by sequence model)
- Thermobifida fusca (strain YX): pyrF, Orotidine 5'-phosphate decarboxylase (Q47R19; by sequence model)
- Thermococcus kodakarensis (strain ATCC BAA-918 / JCM 12380 / KOD1) (Pyrococcus kodakaraensis (strain KOD1)): pyrF, Orotidine 5'-phosphate decarboxylase (Q5JDB0; by sequence model)
- Thermomicrobium roseum (strain ATCC 27502 / DSM 5159 / P-2): pyrF, Orotidine 5'-phosphate decarboxylase (B9L1A9; by sequence model)
- Thermoplasma acidophilum (strain ATCC 25905 / DSM 1728 / JCM 9062 / NBRC 15155 / AMRC-C165): pyrF, Orotidine 5'-phosphate decarboxylase (O74110; by sequence model)
- Thermoplasma volcanium (strain ATCC 51530 / DSM 4299 / JCM 9571 / NBRC 15438 / GSS1): pyrF, Orotidine 5'-phosphate decarboxylase (Q97CS3; by sequence model)
- Thermosynechococcus vestitus (strain NIES-2133 / IAM M-273 / BP-1): pyrF, Orotidine 5'-phosphate decarboxylase (Q8DLT3; by sequence model)
- Thermotoga maritima (strain ATCC 43589 / DSM 3109 / JCM 10099 / NBRC 100826 / MSB8): pyrF, Orotidine 5'-phosphate decarboxylase (Q9WYG7; by sequence model)
- Thermus thermophilus (strain ATCC BAA-163 / DSM 7039 / HB27): pyrF, Orotidine 5'-phosphate decarboxylase (P96076)
- Thiobacillus denitrificans (strain ATCC 25259 / T1): pyrF, Orotidine 5'-phosphate decarboxylase (Q3SK77; by sequence model)
- Tolumonas auensis (strain DSM 9187 / NBRC 110442 / TA 4): pyrF, Orotidine 5'-phosphate decarboxylase (C4LEZ7; by sequence model)
- Torulaspora delbrueckii (Yeast) (Candida colliculosa): URA3, Orotidine 5'-phosphate decarboxylase (Q8J0E6; by sequence model)
- Trichlorobacter lovleyi (strain ATCC BAA-1151 / DSM 17278 / SZ) (Geobacter lovleyi): pyrF, Orotidine 5'-phosphate decarboxylase (B3E1T2; by sequence model)
- Trichoderma atroviride (Hypocrea atroviridis): pyr4, Orotidine 5'-phosphate decarboxylase (Q12709; by sequence model)
- Trichoderma reesei (Filamentous fungus) (Hypocrea jecorina): ura3, Orotidine 5'-phosphate decarboxylase (P21594; by sequence model)
- Trichodesmium erythraeum (strain IMS101): pyrF, Orotidine 5'-phosphate decarboxylase (Q119B9; by sequence model)
- Trichormus variabilis (strain ATCC 29413 / PCC 7937) (Anabaena variabilis): pyrF, Orotidine 5'-phosphate decarboxylase (Q3MEN8; by sequence model)
- Variovorax paradoxus (strain S110): pyrF, Orotidine 5'-phosphate decarboxylase (C5CQB2; by sequence model)
- Verminephrobacter eiseniae (strain EF01-2): pyrF, Orotidine 5'-phosphate decarboxylase (A1WGU4; by sequence model)
- Vibrio atlanticus (strain LGP32) (Vibrio splendidus (strain Mel32)): pyrF, Orotidine 5'-phosphate decarboxylase (B7VH29; by sequence model)
- Vibrio campbellii (strain ATCC BAA-1116): pyrF, Orotidine 5'-phosphate decarboxylase (A7MUN7; by sequence model)
- Vibrio cholerae serotype O1 (strain ATCC 39315 / El Tor Inaba N16961): pyrF, Orotidine 5'-phosphate decarboxylase (Q9KQT7; by sequence model)
- Vibrio cholerae serotype O1 (strain ATCC 39541 / Classical Ogawa 395 / O395): pyrF, Orotidine 5'-phosphate decarboxylase (A5F6Y1; by sequence model)
- Vibrio cholerae serotype O1 (strain M66-2): pyrF, Orotidine 5'-phosphate decarboxylase (C3LNL5; by sequence model)
- Vibrio parahaemolyticus serotype O3:K6 (strain RIMD 2210633): pyrF, Orotidine 5'-phosphate decarboxylase (Q87N49; by sequence model)
- Vibrio vulnificus (strain CMCP6): pyrF, Orotidine 5'-phosphate decarboxylase (Q8D8J6; by sequence model)
- Vibrio vulnificus (strain YJ016): pyrF, Orotidine 5'-phosphate decarboxylase (Q7MLX2; by sequence model)
- Wickerhamomyces anomalus (Yeast) (Hansenula anomala): URA3, Orotidine 5'-phosphate decarboxylase (P78724; by sequence model)
- Wigglesworthia glossinidia brevipalpis: pyrF, Orotidine 5'-phosphate decarboxylase (Q8D2J1; by sequence model)
- Williopsis jadinii (Torula yeast) (Cyberlindnera jadinii): URA3, Orotidine 5'-phosphate decarboxylase (O94127; by sequence model)
- Wolbachia pipientis subsp. Culex pipiens (strain wPip): pyrF, Orotidine 5'-phosphate decarboxylase (B3CN77; by sequence model)
- Wolbachia sp. subsp. Brugia malayi (strain TRS): pyrF, Orotidine 5'-phosphate decarboxylase (Q5GRJ9; by sequence model)
- Wolinella succinogenes (strain ATCC 29543 / DSM 1740 / CCUG 13145 / JCM 31913 / LMG 7466 / NCTC 11488 / FDC 602W) (Vibrio succinogenes): pyrF, Orotidine 5'-phosphate decarboxylase (Q7MAE8; by sequence model)
- Xanthomonas campestris pv. campestris (strain 8004): pyrF, Orotidine 5'-phosphate decarboxylase (Q4UNV9; by sequence model)
- Xanthomonas campestris pv. campestris (strain ATCC 33913 / DSM 3586 / NCPPB 528 / LMG 568 / P 25): pyrF, Orotidine 5'-phosphate decarboxylase (Q8P3D7; by sequence model)
- Xanthomonas campestris pv. campestris (strain B100): pyrF, Orotidine 5'-phosphate decarboxylase (B0RZ30; by sequence model)
- Xanthomonas citri pv. citri (strain 306): pyrF, Orotidine 5'-phosphate decarboxylase (Q8PER4; by sequence model)
- Xanthomonas euvesicatoria pv. vesicatoria (strain 85-10) (Xanthomonas campestris pv. vesicatoria): pyrF, Orotidine 5'-phosphate decarboxylase (Q3BMA4; by sequence model)
- Xanthomonas oryzae pv. oryzae (strain KACC10331 / KXO85): pyrF, Orotidine 5'-phosphate decarboxylase (Q5H6B9; by sequence model)
- Xanthomonas oryzae pv. oryzae (strain MAFF 311018): pyrF, Orotidine 5'-phosphate decarboxylase (Q2P8Z6; by sequence model)
- Xanthomonas oryzae pv. oryzae (strain PXO99A): pyrF, Orotidine 5'-phosphate decarboxylase (B2SHJ1; by sequence model)
- Xylella fastidiosa (strain 9a5c): pyrF, Orotidine 5'-phosphate decarboxylase (Q9PHB0; by sequence model)
- Xylella fastidiosa (strain M12): pyrF, Orotidine 5'-phosphate decarboxylase (B0U1D6; by sequence model)
- Xylella fastidiosa (strain M23): pyrF, Orotidine 5'-phosphate decarboxylase (B2I656; by sequence model)
- Xylella fastidiosa (strain Temecula1 / ATCC 700964): pyrF, Orotidine 5'-phosphate decarboxylase (Q87FA3; by sequence model)
- Yarrowia lipolytica (strain CLIB 122 / E 150) (Yeast) (Candida lipolytica): URA3, Orotidine 5'-phosphate decarboxylase (Q12724; by sequence model)
- Yersinia enterocolitica serotype O:8 / biotype 1B (strain NCTC 13174 / 8081): pyrF, Orotidine 5'-phosphate decarboxylase (A1JM26; by sequence model)
- Yersinia pestis: pyrF, Orotidine 5'-phosphate decarboxylase (P58644; by sequence model)
- Yersinia pestis (strain Pestoides F): pyrF, Orotidine 5'-phosphate decarboxylase (A4TJ45; by sequence model)
- Yersinia pestis bv. Antiqua (strain Angola): pyrF, Orotidine 5'-phosphate decarboxylase (A9R8T1; by sequence model)
- Yersinia pestis bv. Antiqua (strain Antiqua): pyrF, Orotidine 5'-phosphate decarboxylase (Q1C7L9; by sequence model)
- Yersinia pestis bv. Antiqua (strain Nepal516): pyrF, Orotidine 5'-phosphate decarboxylase (Q1CJ05; by sequence model)
- Yersinia pseudotuberculosis serotype I (strain IP32953): pyrF, Orotidine 5'-phosphate decarboxylase (Q66AI1; by sequence model)
- Yersinia pseudotuberculosis serotype IB (strain PB1/+): pyrF, Orotidine 5'-phosphate decarboxylase (B2K4I4; by sequence model)
- Yersinia pseudotuberculosis serotype O:1b (strain IP 31758): pyrF, Orotidine 5'-phosphate decarboxylase (A7FI10; by sequence model)
- Yersinia pseudotuberculosis serotype O:3 (strain YPIII): pyrF, Orotidine 5'-phosphate decarboxylase (B1JKQ0; by sequence model)
- Zygosaccharomyces bailii: URA3, Orotidine 5'-phosphate decarboxylase (Q9HFX0; by sequence model)

Literature: PMID:19645718, PMID:26135041, PMID:29595949
